Cisplatin Action Pathway (SMP0124477, PW125957)

Organism: Homo sapiens
Category: Metabolite Pathway / Drug Action

Description:
Cisplatin is a chemotherapeutic alkylating agent that causes intrastand crosslinks that is more difficult to repair than regular DNA. Cisplatin diffuses into the cell either through the membrane or through metal transporter like CTR1. In the cytosol, the low concentration of chloride relative to the extracellular space causes hydrolysis of cisplatin into its aquo complex which goes into the nucleus and binds to DNA bases. It preferentially binds to guanine but can also bind to adenine bases. It's used for treated testicular cancer, ovarian cancer and other solid tumors and it targets all parts of the cell cycle (cell-cycle non specific). Most patients will eventually develop resistance to cisplatin though as cancer cells will decrease uptake or pump it out of the cell through exocytotic vesicles. Patients will has have increased production of cellular thiols like GSH which inactivates the aquated cisplatin by forming a complex with it. Cisplatin is administered intravenously usually to the site of the tumor. Cisplatin can cause nephrotoxicity due to ROS generation as well as nausea and vomiting.

Proteins:
High affinity copper uptake protein 1 (SLC31A1, O15431); Copper-transporting ATPase 1 (ATP7A, Q04656); Copper-transporting ATPase 2 (ATP7B, P35670)

Compounds and other labels in the diagram:
Adenosine diphosphate; Adenosine triphosphate; Apoptosis; Chloride ion; Cisplatin; Phosphate; Water

References:
PMID 30208165, PMID 29126136, PMID 7490081, PMID 9467005, PMID 16051599